Reaction: H2O + Phenyl-lactyl benzoylaminoacetate <-> Hippurate + Phenyllactate (SABIO-RK)

Escherichia coli: serine-type D-Ala-D-Ala carboxypeptidase (EC 3.4.16.4), ampC (P00811). Source: Catalytic mechanism of active-site serine beta-lactamases: role of the conserved hydroxy group of the Lys-Thr(Ser)-Gly triad (PMID 8042993).
  H2O + Phenyl-lactyl benzoylaminoacetate => Hippurate + Phenyllactate
  H2O + Phenyl-lactyl benzoylaminoacetate => Hippurate + Phenyllactate; rate law Michaelis-Menten; recombinant; pH 8, 30 °C; kcat 30 ± 1 s^-1, kcat/Km(Phenyl-lactyl benzoylaminoacetate) 2.27e+04 ± 300 M^-1 s^-1, Km(Phenyl-lactyl benzoylaminoacetate) 0.00132 ± 0.0001 M
  Phenyl-lactyl benzoylaminoacetate + H2O => Phenyllactate + Hippurate
Escherichia coli: serine-type D-Ala-D-Ala carboxypeptidase (EC 3.4.16.4), TEM-1 (Q6SJ61). Source: Catalytic mechanism of active-site serine beta-lactamases: role of the conserved hydroxy group of the Lys-Thr(Ser)-Gly triad (PMID 8042993).
  Phenyl-lactyl benzoylaminoacetate + H2O => Hippurate + Phenyllactate
  Phenyl-lactyl benzoylaminoacetate + H2O => Phenyllactate + Hippurate; rate law Michaelis-Menten; recombinant; pH 7, 30 °C; kcat/Km(Phenyl-lactyl benzoylaminoacetate) 52 ± 8 M^-1 s^-1, Km(Phenyl-lactyl benzoylaminoacetate) 0.00192 ± 0.00025 M, kcat 0.1 ± 0.01 s^-1